THOC6: innate immunity interactions
Curated in InnateDB. Organism: Homo sapiens.

RNF2 interacts with THOC6 (physical association). anti bait coimmunoprecipitation, epithelial cell, prostate gland, PMID 24457600; affinity chromatography technology, PMID 24457600
SUZ12 interacts with THOC6 (physical association). anti bait coimmunoprecipitation, epithelial cell, prostate gland, PMID 24457600; affinity chromatography technology, PMID 24457600